Curated chemical-gene interactions, Comparative Toxicogenomics Database (part 2 of 3)
Organism: Rattus norvegicus

- [Diethylnitrosamine co-treated with the compound] affects the expression of DVL1 mRNA (PMID 17602206)
- [Diethylnitrosamine co-treated with the compound] affects the expression of DYNC1LI2 mRNA (PMID 17602206)
- [Diethylnitrosamine co-treated with the compound] affects the expression of DYNLL1 mRNA (PMID 17602206)
- [Diethylnitrosamine co-treated with the compound] affects the expression of DYNLL2 mRNA (PMID 17602206)
- [Diethylnitrosamine co-treated with the compound] affects the expression of EBNA1BP2 mRNA (PMID 17602206)
- [Diethylnitrosamine co-treated with the compound] affects the expression of EEF1E1 mRNA (PMID 17602206)
- [Diethylnitrosamine co-treated with the compound] affects the expression of EHHADH mRNA (PMID 17602206)
- [Diethylnitrosamine co-treated with the compound] affects the expression of EIF2S2 mRNA (PMID 17602206)
- [Diethylnitrosamine co-treated with the compound] affects the expression of EIF3B mRNA (PMID 17602206)
- [Diethylnitrosamine co-treated with the compound] affects the expression of EIF3C mRNA (PMID 17602206)
- [Diethylnitrosamine co-treated with the compound] affects the expression of EIF3G mRNA (PMID 17602206)
- [Diethylnitrosamine co-treated with the compound] affects the expression of EIF3H mRNA (PMID 17602206)
- [Diethylnitrosamine co-treated with the compound] affects the expression of EIF3K mRNA (PMID 17602206)
- [Diethylnitrosamine co-treated with the compound] affects the expression of EIF3L mRNA (PMID 17602206)
- [Diethylnitrosamine co-treated with the compound] affects the expression of EIF5A mRNA (PMID 17602206)
- [Diethylnitrosamine co-treated with the compound] affects the expression of ENG mRNA (PMID 17602206)
- [Diethylnitrosamine co-treated with the compound] affects the expression of ENPEP mRNA (PMID 17602206)
- [Diethylnitrosamine co-treated with the compound] affects the expression of ERCC3 mRNA (PMID 17602206)
- [Diethylnitrosamine co-treated with the compound] affects the expression of ERP29 mRNA (PMID 17602206)
- [Diethylnitrosamine co-treated with the compound] affects the expression of ETNK1 mRNA (PMID 17602206)
- [Diethylnitrosamine co-treated with the compound] affects the expression of EXOSC5 mRNA (PMID 17602206)
- [Diethylnitrosamine co-treated with the compound] affects the expression of EXOSC7 mRNA (PMID 17602206)
- [Diethylnitrosamine co-treated with the compound] affects the expression of EZR mRNA (PMID 17602206)
- [Diethylnitrosamine co-treated with the compound] affects the expression of F5 mRNA (PMID 17602206)
- [Diethylnitrosamine co-treated with the compound] affects the expression of FAM89A mRNA (PMID 17602206)
- [Diethylnitrosamine co-treated with the compound] affects the expression of FARSB mRNA (PMID 17602206)
- [Diethylnitrosamine co-treated with the compound] affects the expression of FBXO9 mRNA (PMID 17602206)
- [Diethylnitrosamine co-treated with the compound] affects the expression of FCGR2B mRNA (PMID 17602206)
- [Diethylnitrosamine co-treated with the compound] affects the expression of FDPS mRNA (PMID 17602206)
- [Diethylnitrosamine co-treated with the compound] affects the expression of FEZ2 mRNA (PMID 17602206)
- [Diethylnitrosamine co-treated with the compound] affects the expression of FGA mRNA (PMID 17602206)
- [the compound co-treated with Diethylnitrosamine] results in decreased expression of FGFR4 mRNA (PMID 15833021)
- [Diethylnitrosamine co-treated with the compound] affects the expression of FMO1 mRNA (PMID 17602206)
- [Diethylnitrosamine co-treated with the compound] affects the expression of FMO3 mRNA (PMID 17602206)
- [Diethylnitrosamine co-treated with the compound] affects the expression of FN1 mRNA (PMID 17602206)
- [Diethylnitrosamine co-treated with the compound] affects the expression of FNDC3B mRNA (PMID 17602206)
- [Diethylnitrosamine co-treated with the compound] affects the expression of FOXQ1 mRNA (PMID 17602206)
- [Diethylnitrosamine co-treated with the compound] affects the expression of FUCA mRNA (PMID 17602206)
- [Diethylnitrosamine co-treated with the compound] affects the expression of G0S2 mRNA (PMID 17602206)
- [Diethylnitrosamine co-treated with the compound] affects the expression of GARS1 mRNA (PMID 17602206)
- [Diethylnitrosamine co-treated with the compound] affects the expression of GART mRNA (PMID 17602206)
- [Diethylnitrosamine co-treated with the compound] affects the expression of GC mRNA (PMID 17602206)
- [Diethylnitrosamine co-treated with the compound] affects the expression of GLRX3 mRNA (PMID 17602206)
- [Diethylnitrosamine co-treated with the compound] affects the expression of GNE mRNA (PMID 17602206)
- [Diethylnitrosamine co-treated with the compound] affects the expression of GNL3 mRNA (PMID 17602206)
- [Diethylnitrosamine co-treated with the compound] affects the expression of GPHN mRNA (PMID 17602206)
- [Diethylnitrosamine co-treated with the compound] affects the expression of GPI mRNA (PMID 17602206)
- [Diethylnitrosamine co-treated with the compound] affects the expression of GRB14 mRNA (PMID 17602206)
- [Diethylnitrosamine co-treated with the compound] affects the expression of GSTA3 mRNA (PMID 17602206)
- [Diethylnitrosamine co-treated with the compound] affects the expression of GSTM2 mRNA (PMID 17602206)
- [Diethylnitrosamine co-treated with the compound] affects the expression of GTF2H1 mRNA (PMID 17602206)
- [Diethylnitrosamine co-treated with the compound] affects the expression of GULO mRNA (PMID 17602206)
- [Diethylnitrosamine co-treated with the compound] affects the expression of H13 mRNA (PMID 17602206)
- [Diethylnitrosamine co-treated with the compound] affects the expression of HAL mRNA (PMID 17602206)
- [Diethylnitrosamine co-treated with the compound] affects the expression of HAO2 mRNA (PMID 17602206)
- [Diethylnitrosamine co-treated with the compound] affects the expression of HDAC10 mRNA (PMID 17602206)
- [Diethylnitrosamine co-treated with the compound] affects the expression of HDC mRNA (PMID 17602206)
- [Diethylnitrosamine co-treated with the compound] affects the expression of HDDC3 mRNA (PMID 17602206)
- [Diethylnitrosamine co-treated with the compound] affects the expression of HEXB mRNA (PMID 17602206)
- [Diethylnitrosamine co-treated with the compound] affects the expression of HIGD2A mRNA (PMID 17602206)
- [Diethylnitrosamine co-treated with the compound] affects the expression of HNRNPL mRNA (PMID 17602206)
- [Diethylnitrosamine co-treated with the compound] affects the expression of HOOK3 mRNA (PMID 17602206)
- [Diethylnitrosamine co-treated with the compound] affects the expression of HPGD mRNA (PMID 17602206)
- [Diethylnitrosamine co-treated with the compound] affects the expression of HPRT1 mRNA (PMID 17602206)
- [the compound co-treated with Diethylnitrosamine] results in decreased expression of HSD11B1 mRNA (PMID 15833021)
- [Diethylnitrosamine co-treated with the compound] affects the expression of HSD17B13 mRNA (PMID 17602206)
- [Diethylnitrosamine co-treated with the compound] affects the expression of HSD3B mRNA (PMID 17602206)
- [Diethylnitrosamine co-treated with the compound] affects the expression of HSP90AB1 mRNA (PMID 17602206)
- [Diethylnitrosamine co-treated with the compound] affects the expression of HSPBAP1 mRNA (PMID 17602206)
- [Diethylnitrosamine co-treated with the compound] affects the expression of HSPE1 mRNA (PMID 17602206)
- [Diethylnitrosamine co-treated with the compound] affects the expression of HTATIP2 mRNA (PMID 17602206)
- [Diethylnitrosamine co-treated with the compound] affects the expression of HTRA2 mRNA (PMID 17602206)
- [Diethylnitrosamine co-treated with the compound] affects the expression of IFI27 mRNA (PMID 17602206)
- [Diethylnitrosamine co-treated with the compound] affects the expression of IGF1 mRNA (PMID 17602206)
- [Diethylnitrosamine co-treated with the compound] affects the expression of IGFBP3 mRNA (PMID 17602206)
- [Diethylnitrosamine co-treated with the compound] affects the expression of IGSF11 mRNA (PMID 17602206)
- [Diethylnitrosamine co-treated with the compound] affects the expression of IMP4 mRNA (PMID 17602206)
- [Diethylnitrosamine co-treated with the compound] affects the expression of INHBC mRNA (PMID 17602206)
- [Diethylnitrosamine co-treated with the compound] affects the expression of INPP5A mRNA (PMID 17602206)
- [Diethylnitrosamine co-treated with the compound] affects the expression of INSIG2 mRNA (PMID 17602206)
- [Diethylnitrosamine co-treated with the compound] affects the expression of IRS3 mRNA (PMID 17602206)
- [Diethylnitrosamine co-treated with the compound] affects the expression of JPT1 mRNA (PMID 17602206)
- [the compound co-treated with Diethylnitrosamine] results in decreased expression of KCNN2 mRNA (PMID 15833021)
- [Diethylnitrosamine co-treated with the compound] affects the expression of KCTD6 mRNA (PMID 17602206)
- [Diethylnitrosamine co-treated with the compound] affects the expression of KDR mRNA (PMID 17602206)
- [Diethylnitrosamine co-treated with the compound] affects the expression of KEAP1 mRNA (PMID 17602206)
- [Diethylnitrosamine co-treated with the compound] affects the expression of KLF3 mRNA (PMID 17602206)
- [Diethylnitrosamine co-treated with the compound] affects the expression of KPNA2 mRNA (PMID 17602206)
- [Diethylnitrosamine co-treated with the compound] affects the expression of KRTCAP2 mRNA (PMID 17602206)
- [Diethylnitrosamine co-treated with the compound] affects the expression of LACTB2 mRNA (PMID 17602206)
- [Diethylnitrosamine co-treated with the compound] affects the expression of LAMP2 mRNA (PMID 17602206)
- [Diethylnitrosamine co-treated with the compound] affects the expression of LANCL1 mRNA (PMID 17602206)
- [Diethylnitrosamine co-treated with the compound] affects the expression of LEPR mRNA (PMID 17602206)
- [Diethylnitrosamine co-treated with the compound] affects the expression of LIP1 mRNA (PMID 17602206)
- [Diethylnitrosamine co-treated with the compound] affects the expression of LMBRD1 mRNA (PMID 17602206)
- [Diethylnitrosamine co-treated with the compound] affects the expression of LRP6 mRNA (PMID 17602206)
- [Diethylnitrosamine co-treated with the compound] affects the expression of LSM7 mRNA (PMID 17602206)
- [Diethylnitrosamine co-treated with the compound] affects the expression of LSS mRNA (PMID 17602206)
- [Diethylnitrosamine co-treated with the compound] affects the expression of LTA4H mRNA (PMID 17602206)
- [Diethylnitrosamine co-treated with the compound] affects the expression of LTC4S mRNA (PMID 17602206)
- [Diethylnitrosamine co-treated with the compound] affects the expression of MAF mRNA (PMID 17602206)
- [Diethylnitrosamine co-treated with the compound] affects the expression of MAN1A mRNA (PMID 17602206)
- [Diethylnitrosamine co-treated with the compound] affects the expression of MAN2B1 mRNA (PMID 17602206)
- [Diethylnitrosamine co-treated with the compound] affects the expression of MAN2C1 mRNA (PMID 17602206)
- [Diethylnitrosamine co-treated with the compound] affects the expression of MAP1LC3A mRNA (PMID 17602206)
- [Diethylnitrosamine co-treated with the compound] affects the expression of MAP2K3 mRNA (PMID 17602206)
- [Diethylnitrosamine co-treated with the compound] affects the expression of MAPK9 mRNA (PMID 17602206)
- [Diethylnitrosamine co-treated with the compound] affects the expression of MAPKAPK3 mRNA (PMID 17602206)
- [Diethylnitrosamine co-treated with the compound] affects the expression of MBL1 mRNA (PMID 17602206)
- [Diethylnitrosamine co-treated with the compound] affects the expression of MCTS1 mRNA (PMID 17602206)
- [Diethylnitrosamine co-treated with the compound] affects the expression of ME3 mRNA (PMID 17602206)
- [Diethylnitrosamine co-treated with the compound] affects the expression of MED20 mRNA (PMID 17602206)
- [Diethylnitrosamine co-treated with the compound] affects the expression of MFHAS1 mRNA (PMID 17602206)
- [Diethylnitrosamine co-treated with the compound] affects the expression of MGAT1 mRNA (PMID 17602206)
- [Diethylnitrosamine co-treated with the compound] affects the expression of MGMT mRNA (PMID 17602206)
- [Diethylnitrosamine co-treated with the compound] affects the expression of MIF mRNA (PMID 17602206)
- [Diethylnitrosamine co-treated with the compound] affects the expression of MIPEP mRNA (PMID 17602206)
- [Diethylnitrosamine co-treated with the compound] affects the expression of MLEC mRNA (PMID 17602206)
- [Diethylnitrosamine co-treated with the compound] affects the expression of MPDZ mRNA (PMID 17602206)
- [Diethylnitrosamine co-treated with the compound] affects the expression of MRPL16 mRNA (PMID 17602206)
- [Diethylnitrosamine co-treated with the compound] affects the expression of MRPL17 mRNA (PMID 17602206)
- [Diethylnitrosamine co-treated with the compound] affects the expression of MRPL4 mRNA (PMID 17602206)
- [Diethylnitrosamine co-treated with the compound] affects the expression of MRPL9 mRNA (PMID 17602206)
- [Diethylnitrosamine co-treated with the compound] affects the expression of MRPS18B mRNA (PMID 17602206)
- [Diethylnitrosamine co-treated with the compound] affects the expression of MRPS2 mRNA (PMID 17602206)
- [Diethylnitrosamine co-treated with the compound] affects the expression of MRPS25 mRNA (PMID 17602206)
- [Diethylnitrosamine co-treated with the compound] affects the expression of MRPS26 mRNA (PMID 17602206)
- [Diethylnitrosamine co-treated with the compound] affects the expression of MRPS34 mRNA (PMID 17602206)
- [Diethylnitrosamine co-treated with the compound] affects the expression of MSL3 mRNA (PMID 17602206)
- [Diethylnitrosamine co-treated with the compound] affects the expression of MTA3 mRNA (PMID 17602206)
- [Diethylnitrosamine co-treated with the compound] affects the expression of MYBBP1A mRNA (PMID 17602206)
- [Diethylnitrosamine co-treated with the compound] affects the expression of NAP1L1 mRNA (PMID 17602206)
- [Diethylnitrosamine co-treated with the compound] affects the expression of NAT8 mRNA (PMID 17602206)
- [Diethylnitrosamine co-treated with the compound] affects the expression of NCKAP1 mRNA (PMID 17602206)
- [Diethylnitrosamine co-treated with the compound] affects the expression of NDFIP2 mRNA (PMID 17602206)
- [Diethylnitrosamine co-treated with the compound] affects the expression of NDUFC2 mRNA (PMID 17602206)
- [Diethylnitrosamine co-treated with the compound] affects the expression of NDUFS3 mRNA (PMID 17602206)
- [Diethylnitrosamine co-treated with the compound] affects the expression of NDUFS8 mRNA (PMID 17602206)
- [Diethylnitrosamine co-treated with the compound] affects the expression of NDUFV1 mRNA (PMID 17602206)
- [Diethylnitrosamine co-treated with the compound] affects the expression of NECTIN3 mRNA (PMID 17602206)
- [Diethylnitrosamine co-treated with the compound] affects the expression of NHERF1 mRNA (PMID 17602206)
- [Diethylnitrosamine co-treated with the compound] affects the expression of NIPSNAP3A mRNA (PMID 17602206)
- [Diethylnitrosamine co-treated with the compound] affects the expression of NLE1 mRNA (PMID 17602206)
- [Diethylnitrosamine co-treated with the compound] affects the expression of NME2 mRNA (PMID 17602206)
- [Diethylnitrosamine co-treated with the compound] affects the expression of NOB1 mRNA (PMID 17602206)
- [Diethylnitrosamine co-treated with the compound] affects the expression of NOC2L mRNA (PMID 17602206)
- [Diethylnitrosamine co-treated with the compound] affects the expression of NOL6 mRNA (PMID 17602206)
- [Diethylnitrosamine co-treated with the compound] affects the expression of NOL8 mRNA (PMID 17602206)
- [Diethylnitrosamine co-treated with the compound] affects the expression of NOLC1 mRNA (PMID 17602206)
- [Diethylnitrosamine co-treated with the compound] affects the expression of NPM1 mRNA (PMID 17602206)
- [Diethylnitrosamine co-treated with the compound] affects the expression of NR0B2 mRNA (PMID 17602206)
- [Diethylnitrosamine co-treated with the compound] affects the expression of NRBF2 mRNA (PMID 17602206)
- [Diethylnitrosamine co-treated with the compound] affects the expression of NSMCE1 mRNA (PMID 17602206)
- [Diethylnitrosamine co-treated with the compound] affects the expression of NSUN5 mRNA (PMID 17602206)
- [Diethylnitrosamine co-treated with the compound] affects the expression of NT5DC2 mRNA (PMID 17602206)
- [Diethylnitrosamine co-treated with the compound] affects the expression of NUDT5 mRNA (PMID 17602206)
- [Diethylnitrosamine co-treated with the compound] affects the expression of NUDT7 mRNA (PMID 17602206)
- [Diethylnitrosamine co-treated with the compound] affects the expression of NUP210 mRNA (PMID 17602206)
- [Diethylnitrosamine co-treated with the compound] affects the expression of NUP58 mRNA (PMID 17602206)
- [Diethylnitrosamine co-treated with the compound] affects the expression of OAT mRNA (PMID 17602206)
- [Diethylnitrosamine co-treated with the compound] affects the expression of OBP3 mRNA (PMID 17602206)
- [Diethylnitrosamine co-treated with the compound] affects the expression of ODC1 mRNA (PMID 17602206)
- [Diethylnitrosamine co-treated with the compound] affects the expression of OLA1 mRNA (PMID 17602206)
- [Diethylnitrosamine co-treated with the compound] affects the expression of OLR59 mRNA (PMID 17602206)
- [Diethylnitrosamine co-treated with the compound] affects the expression of OPTN mRNA (PMID 17602206)
- [Diethylnitrosamine co-treated with the compound] affects the expression of ORMDL2 mRNA (PMID 17602206)
- [Diethylnitrosamine co-treated with the compound] affects the expression of PA2G4 mRNA (PMID 17602206)
- [Diethylnitrosamine co-treated with the compound] affects the expression of PABPC1 mRNA (PMID 17602206)
- [Diethylnitrosamine co-treated with the compound] affects the expression of PAH mRNA (PMID 17602206)
- [Diethylnitrosamine co-treated with the compound] affects the expression of PAICS mRNA (PMID 17602206)
- [Diethylnitrosamine co-treated with the compound] affects the expression of PAPSS2 mRNA (PMID 17602206)
- [Diethylnitrosamine co-treated with the compound] affects the expression of PARP1 mRNA (PMID 17602206)
- [Diethylnitrosamine co-treated with the compound] affects the expression of PARP9 mRNA (PMID 17602206)
- [Diethylnitrosamine co-treated with the compound] affects the expression of PCOLCE mRNA (PMID 17602206)
- [Diethylnitrosamine co-treated with the compound] affects the expression of PCTP mRNA (PMID 17602206)
- [Diethylnitrosamine co-treated with the compound] affects the expression of PDCD11 mRNA (PMID 17602206)
- [Diethylnitrosamine co-treated with the compound] affects the expression of PDCD4 mRNA (PMID 17602206)
- [Diethylnitrosamine co-treated with the compound] affects the expression of PDCD6 mRNA (PMID 17602206)
- [Diethylnitrosamine co-treated with the compound] affects the expression of PDE2A mRNA (PMID 17602206)
- [Diethylnitrosamine co-treated with the compound] affects the expression of PDIA5 mRNA (PMID 17602206)
- [Diethylnitrosamine co-treated with the compound] affects the expression of PDZK1 mRNA (PMID 17602206)
- [Diethylnitrosamine co-treated with the compound] affects the expression of PEBP1 mRNA (PMID 17602206)
- [Diethylnitrosamine co-treated with the compound] affects the expression of PEX13 mRNA (PMID 17602206)
- [Diethylnitrosamine co-treated with the compound] affects the expression of PEX14 mRNA (PMID 17602206)
- [Diethylnitrosamine co-treated with the compound] affects the expression of PFN1 mRNA (PMID 17602206)
- [Diethylnitrosamine co-treated with the compound] affects the expression of PGAM1 mRNA (PMID 17602206)
- [Diethylnitrosamine co-treated with the compound] affects the expression of PIAS1 mRNA (PMID 17602206)
- [Diethylnitrosamine co-treated with the compound] affects the expression of PICALM mRNA (PMID 17602206)
- [Diethylnitrosamine co-treated with the compound] affects the expression of PIGP mRNA (PMID 17602206)
- [Diethylnitrosamine co-treated with the compound] affects the expression of PLAA mRNA (PMID 17602206)
- [Diethylnitrosamine co-treated with the compound] affects the expression of PLPP3 mRNA (PMID 17602206)
- [Diethylnitrosamine co-treated with the compound] affects the expression of PLTP mRNA (PMID 17602206)

Compound: Clofibric Acid (MeSH D002995)
